Curated chemical-gene interactions, Comparative Toxicogenomics Database
Organism: Homo sapiens

The compound results in increased expression of mRNA:
- BCL2L1, BIRC5 (PMID 19153190)

The compound results in increased expression of protein:
- BCL2L1, BIRC5 (PMID 19153190)

The compound results in increased phosphorylation of protein:
- MAPK8 (PMID 16442704)

The compound affects the localization of protein:
- STAT3 (PMID 16442704)

Interactions in context:
- STAT3 protein affects the reaction [the compound results in increased expression of BCL2L1 protein] (PMID 19153190)
- stattic inhibits the reaction [the compound results in increased expression of BCL2L1 mRNA] (PMID 19153190)
- STAT3 protein affects the reaction [the compound results in increased expression of BIRC5 protein] (PMID 19153190)
- stattic inhibits the reaction [the compound results in increased expression of BIRC5 mRNA] (PMID 19153190)
- alpha-cyano-(3,4-dihydroxy)-N-benzylcinnamide inhibits the reaction [the compound results in increased phosphorylation of and results in increased activity of JAK2 protein] (PMID 19153190)
- cucurbitacin I inhibits the reaction [the compound results in increased phosphorylation of and results in increased activity of JAK2 protein] (PMID 19153190)
- the compound results in increased phosphorylation of and results in increased activity of JAK2 protein (PMID 19153190)
- Celecoxib inhibits the reaction [the compound results in increased phosphorylation of MAPK8 protein] (PMID 16442704)
- pyrazolanthrone inhibits the reaction [the compound results in increased phosphorylation of MAPK8 protein] (PMID 16442704)
- alpha-cyano-(3,4-dihydroxy)-N-benzylcinnamide inhibits the reaction [the compound affects the localization of STAT3 protein] (PMID 16442704)
- alpha-cyano-(3,4-dihydroxy)-N-benzylcinnamide inhibits the reaction [the compound results in increased phosphorylation of and results in increased activity of STAT3 protein] (PMID 19153190)
- cucurbitacin I inhibits the reaction [the compound results in increased phosphorylation of and results in increased activity of STAT3 protein] (PMID 19153190)
- the compound results in increased phosphorylation of and results in increased activity of STAT3 protein (PMID 19153190)

Effects on cell and tissue processes:
- 2-(4-morpholinyl)-8-phenyl-4H-1-benzopyran-4-one inhibits the reaction [the compound inhibits the reaction [Celecoxib results in increased apoptotic process]], in HT29 Cells (PMID 16442704)
- alpha-cyano-(3,4-dihydroxy)-N-benzylcinnamide inhibits the reaction [the compound inhibits the reaction [Celecoxib results in increased apoptotic process]], in HT29 Cells (PMID 16442704)
- alpha-cyano-(3,4-dihydroxy)-N-benzylcinnamide inhibits the reaction [the compound results in decreased apoptotic process], in Esophagus, Cell Line, Tumor (PMID 19153190)
- cucurbitacin I inhibits the reaction [the compound results in decreased apoptotic process], in Esophagus, Cell Line, Tumor (PMID 19153190)
- the compound inhibits the reaction [Camptothecin results in increased apoptotic process], in Esophagus, Cell Line, Tumor (PMID 19153190)
- the compound inhibits the reaction [Celecoxib results in increased apoptotic process], in HT29 Cells (PMID 16442704)
- the compound results in decreased apoptotic process, in Esophagus, Cell Line, Tumor (PMID 19153190)
- pyrazolanthrone inhibits the reaction [the compound inhibits the reaction [Celecoxib results in increased apoptotic process]], in HT29 Cells (PMID 16442704)
- STAT3 protein affects the reaction [the compound results in decreased apoptotic process], in Esophagus, Cell Line, Tumor (PMID 19153190)
- stattic inhibits the reaction [the compound results in decreased apoptotic process], in Esophagus, Cell Line, Tumor (PMID 19153190)
- 2-(4-morpholinyl)-8-phenyl-4H-1-benzopyran-4-one inhibits the reaction [the compound results in increased cell population proliferation], in HT29 Cells (PMID 16442704)
- alpha-cyano-(3,4-dihydroxy)-N-benzylcinnamide inhibits the reaction [the compound results in increased cell population proliferation], in HT29 Cells (PMID 16442704)
- the compound results in increased cell population proliferation, in HT29 Cells (PMID 16442704)
- pyrazolanthrone inhibits the reaction [the compound results in increased cell population proliferation], in HT29 Cells (PMID 16442704)

Compound: glycine-extended gastrin 17 (MeSH C086854)
